Organism: Klebsiella pneumoniae subsp. pneumoniae (strain ATCC 700721 / MGH 78578)

Sub-pathway: ppGpp from GTP
Step 2 of 2: Guanosine-5'-triphosphate,3'-diphosphate pyrophosphatase, gene gppA (KPN78578_42280), UniProt A6TGG8, EC 3.6.1.40
  guanosine 3'-diphosphate 5'-triphosphate + H2O = guanosine 3',5'-bis(diphosphate) + phosphate + H(+) [RHEA:13073]
  Function: Catalyzes the conversion of pppGpp to ppGpp. Guanosine pentaphosphate (pppGpp) is a cytoplasmic signaling molecule which together with ppGpp controls the 'stringent response', an adaptive process that allows bacteria to respond to amino acid starvation, resulting in the coordinated regulation of numerous cellular activities.
  Evidence for the pathway: by sequence model

Pathway: ppGpp biosynthesis (purine metabolism) in Klebsiella pneumoniae subsp. pneumoniae (strain ATCC 700721 / MGH 78578).
